Type: protein
Organism: Homo sapiens

Curated causal relations that act on it:
1. ATM (Serine-protein kinase ATM) up-regulates the activity of [this protein] by phosphorylation at Ser462 (DDDSDDEsQSSHTGK).
  Evidence (PMID 30886146; Homo sapiens, U2-OS cell): Furthermore, ATM phosphorylates [this protein] at serine 462, enhancing [this protein] E3 ligase activity and promoting ATM activation in a positive feedback loop.
2. MRE11/RAD50/NBS1 (complex: NBN, MRE11, RAD50) up-regulates the activity of [this protein] by relocalization.
  Evidence (PMID 30886146; Homo sapiens, U2-OS cell): UFM1 specific ligase 1 ([this protein]), an ufmylation E3 ligase, is important for ATM activation. [this protein] is recruited to double strand breaks by the MRE11/RAD50/NBS1 complex, and monoufmylates histone H4 following DNA damage.

Regulated entity: UFL1
Identifier: O94874
Protein name: E3 UFM1-protein ligase 1